Pathway figure: Complement System in Metabolic-Associated Kidney Diseases
Paper: The Complement System in Metabolic-Associated Kidney Diseases. Ziyu Xu, et al. Front Immunol. 2022;13:902063. PMC9339597, F2
Candidate Homo sapiens genes, from OCR of the figure and alias matching: C4A, C2, C5, C6, CD59

Caption: Potential mechanisms and targets of complement activation in diabetic kidney disease. In diabetes, increased glycation of proteins leads to the activation of lectin pathway through MBL and the dysfunction of complement regulatory proteins. Hyperglycemia induces the inactivation of CD59, which is the key inhibitor of MAC formation, thus predisposing to MAC deposition. Anaphylatoxins C3a and C5a are also proved to participate in the pathogenesis of DKD. Potential complement-targeted therapeutics for DKD in red boxes include C1-INH, OSM721, C3aR inhibitors, C5aR inhibitors, and CD59 agonists.
